A compound

Properties:
Formula: C5H10O5
Exact mass: 150.0528
Mol weight: 150.13

The compound described above: Xylose
KEGG compound C01394

Cross-references:
CAS: 25990-60-7
PubChem: 4585
ChEBI: 18222 28518
KNApSAcK: C00007290
PDB-CCD: XYS[PDBj]
NIKKAJI: J2.806A
